Curated chemical-gene interactions, Comparative Toxicogenomics Database
Organism: Rattus norvegicus

Interactions in context:
- the compound binds to and results in decreased activity of NPY2R protein (PMID 14617685)

Compound: N-(1-Acetyl-2,3-dihydro-1H-indol-6-yl)-3-(3-cyano-phenyl)-N-(1-(2-cyclopentyl-ethyl)-piperidin-4yl)acrylamide (MeSH C483241)
